actc1a (ZFIN:ZDB-GENE-040520-4)
Organism: Danio rerio
Type: Gene Ontology causal activity model

Annotated activities:
- actc1a acts causally upstream of or within endocardial cushion morphogenesis [mutant phenotype: PMID 22751927]
- actc1a acts causally upstream of or within endocardial cushion formation [mutant phenotype: PMID 22751927]
- actc1a acts causally upstream of or within atrioventricular canal development [mutant phenotype: PMID 22751927]